Auh (MGI:MGI:1338011)
Organism: Mus musculus
Type: Gene Ontology causal activity model

Annotated activities:
- Auh has RNA binding [direct assay: PMID 10072761]
- Auh has enoyl-CoA hydratase activity [direct assay: PMID 10072761]
Other statements:
- Auh (located in mitochondrion (part of brain)) [high throughput direct assay: PMID 14651853]
- Auh (located in mitochondrion (part of heart)) [high throughput direct assay: PMID 14651853]
- Auh (located in mitochondrion (part of liver)) [high throughput direct assay: PMID 14651853]
- Auh (located in mitochondrion (part of metanephros)) [high throughput direct assay: PMID 14651853]
- Auh (located in mitochondrion) [high throughput direct assay: PMID 18614015]